Increased, recruitment of inflammatory cells leads to Increased, secretion of proinflammatory mediators
Key event relationship 2761, AOP-Wiki
Upstream event: Increased, recruitment of inflammatory cells
Downstream event: Increased, secretion of proinflammatory mediators

Part of:
- Binding of SARS-CoV-2 to ACE2 leads to hyperinflammation (via cell death) (AOP 468)